Pathway figure: Survival of HT29 Cancer Cells Is Affected by IGF1R Inhibition via Modulation of Self-DNA-Triggered TLR9 Signaling and the Autophagy Response
Paper: Survival of HT29 Cancer Cells Is Affected by IGF1R Inhibition via Modulation of Self-DNA-Triggered TLR9 Signaling and the Autophagy Response. Ferenc Sipos, et al. Pathol Oncol Res. 2022;28:1610322. PMC9148969, F8
Candidate Homo sapiens genes, from OCR of the figure and alias matching: IGF1R, TLR9, IGF1, BCL2, EGFR, BAD, BAX, ATG16L1
Candidate Mus musculus genes, from OCR of the figure and alias matching: Igf1r, Tlr9, Igf1, Bcl2, Egfr, Bad, Bax, Atg16l1

Caption: Hypothesized molecular links connecting IGF1R and TLR9 signaling to autophagy and cell proliferation in HT29 cancer cells. TLR9 binding of gDNA through IGF1 and IGF1R activation promotes cell division by enhancing Bcl2. ODN and PPP may inhibit this, but the inhibitory effect can be counteracted by EGFR cross-activation. IGF1R activation via the PI3K/Akt pathway affects autophagy. If it is through the AMPK/mTORC1 pathway, it is a stimulant. If it is through the mTORC2/ATG16L1 pathway, it is primarily inhibitory. Similarly, IGF1R inhibits apoptosis via the Akt-Bcl2-p53-Bax proteins, whereas the Erk-Bad-Bcl2 pathway tends to stimulate it. The final effects are always context-dependent. Red lines, inhibitory effect; gDNA, genomic self-DNA; TLR9, Toll-like receptor 9; ODN, oligodeoxynucleic acid 2088; IGF1, insulin-like growth factor 1; IGF1R, insulin-like growth factor 1 receptor; EGFR, epidermal growth factor receptor; PPP, picropodophyllin; Bcl2, B-cell lymphoma 2; MAPK, Mitogen-activated protein kinase; PI3K, Phosphoinositide 3-kinase; Akt, Ak strain transforming; Bax, BCL2 associated X; AMPK, AMP-activated protein kinase; mTOR, Mechanistic/mammalian target of rapamycin; mTORC1/2, mTOR complex 1/2; ERKs, extracellular signal-regulated kinases; ATG16L1, Autophagy Related 16 Like 1; Bad, BCL2-associated agonist of cell death.
